ZNF585A: pathway-derived functional interactions
Reactome functional interaction network. Organism: Homo sapiens.

- ZNF585A is acted on by [expression control] YY1.